L-arginine biosynthesis in Beutenbergia cavernae (strain ATCC BAA-8 / DSM 12333 / CCUG 43141 / JCM 11478 / NBRC 16432 / NCIMB 13614 / HKI 0122)

Class: Amino-acid biosynthesis

Sub-pathway: N(2)-acetyl-L-ornithine from L-glutamate
Step 2 of 4: Acetylglutamate kinase, gene argB (Bcav_2371), UniProt C5BW20, EC 2.7.2.8
  N-acetyl-L-glutamate + ATP = N-acetyl-L-glutamyl 5-phosphate + ADP [RHEA:14629]
  Location: Cytoplasm
  Function: Catalyzes the ATP-dependent phosphorylation of N-acetyl-L-glutamate.
  Evidence for the pathway: by sequence model

Sub-pathway: carbamoyl phosphate from bicarbonate
Step 1 of 1: Carbamoyl phosphate synthase large chain, gene carB (Bcav_2038), UniProt C5C687, EC 6.3.4.16, 6.3.5.5
  hydrogencarbonate + L-glutamine + 2 ATP + H2O = carbamoyl phosphate + L-glutamate + 2 ADP + phosphate + 2 H(+) [RHEA:18633]
  hydrogencarbonate + NH4(+) + 2 ATP = carbamoyl phosphate + 2 ADP + phosphate + 2 H(+) [RHEA:18029]
  Cofactors: Mg(2+), Mn(2+)
  Evidence for the pathway: by sequence model
